Nitrogen Metabolism in Escherichia coli O157:H7 str. Sakai
Subsystem of iECs_1301, a genome-scale metabolic model of Escherichia coli O157:H7 str. Sakai. It holds 10 reactions and 15 genes.

reaction | equation | compartment | EC | gene rule | PMID
Allantoinase | Allantoin + H2O → Allantoate + H+ | cytosol | 3.5.2.5 | allB | -
Cyanate aminohydrolase | Cyanate + 3 H+ + Bicarbonate → 2 CO2 + Ammonium | cytosol | 4.2.1.104 | ECs0393 | -
NADH:flavorubredoxin oxidoreductase | H+ + NADH + 2 Nitric oxide → H2O + Nitrous oxide + NAD+ | cytosol | 1.7.1.14 | ECs3566 and ECs3567 | -
Nitrate reductase (Ubiquinol-8) | Nitrate [periplasm] + Ubiquinol-8 [cytosol] → H2O [periplasm] + Nitrite [periplasm] + Ubiquinone-8 [cytosol] | several | - | (ECs3092 and ECs3095) and ECs3091 and ECs3094 and ECs3093 | -
Nitrite Reductase (Ubiquinole-8, periplasm) | 2 H+ [periplasm] + Nitrite [periplasm] + 3 Ubiquinol-8 [cytosol] → 2 H2O [periplasm] + Ammonium [periplasm] + 3 Ubiquinone-8 [cytosol] | several | - | ECs5052 and ECs5053 and ECs5054 and ECs5055 | -
Nitrite Reductase (Menaquinole-8, periplasm) | 2 H+ [periplasm] + 3 Menaquinol 8 [cytosol] + Nitrite [periplasm] → 2 H2O [periplasm] + 3 Menaquinone 8 [cytosol] + Ammonium [periplasm] | several | - | ECs5052 and ECs5053 and ECs5054 and ECs5055 | -
Nitrate reductase (Menaquinol-8) (periplasm) | Menaquinol 8 [cytosol] + Nitrate [periplasm] → H2O [periplasm] + Menaquinone 8 [cytosol] + Nitrite [periplasm] | several | 1.7.99.4 | (ECs3092 and ECs3095) and ECs3091 | -
Nitric oxide dioxygenase | NADH + 2 Nitric oxide + 2 O2 → H+ + NAD+ + 2 Nitrate | cytosol | 1.14.12.17 | ECs3418 | -
Nitric oxide dioxygenase | NADPH + 2 Nitric oxide + 2 O2 → H+ + NADP+ + 2 Nitrate | cytosol | 1.14.12.17 | ECs3418 | -
Ureidoglycolate hydrolase | H2O + 2 H+ + (-)-Ureidoglycolate → CO2 + Glyoxylate + 2 Ammonium | cytosol | 3.5.3.19, 3.5.1.116 | ECs0566 | -

Genes: allB, ECs0393, ECs3566, ECs3567, ECs3092, ECs3095, ECs3091, ECs3094, ECs3093, ECs3418, ECs5052, ECs5053, ECs5054, ECs5055, ECs0566